IMO32 (SGD:S000003263)
GO-CAM causal activity model. Organism: Saccharomyces cerevisiae S288C.

Other statements:
- IMO32 (located in mitochondrion) [PMID 21525245]